trequinsin
Homo sapiens, Comparative Toxicogenomics Database, MeSH C035964

Trequinsin results in decreased activity of protein:
- PDE3A, PDE3B, PDE4A, PDE4B, PDE4C, PDE4D, PDE7A, PDE8B (PMID 15901792)

Trequinsin results in increased activity of protein:
- CFTR (PMID 15901792)

Effects on cell and tissue processes:
- trequinsin results in decreased xenobiotic transmembrane transport, in HEK293 Cells, Cell-Free System (PMID 15897250)
- [trequinsin results in decreased xenobiotic transmembrane transport] which results in decreased export of Fluorodeoxyuridylate, in HEK293 Cells, Cell-Free System (PMID 15897250)
